# Guaiacol (JAN)
KEGG drug D00117
Also called: Creodon (TN)

## Properties
  Formula: C7H8O2
  Exact mass: 124.0524
  Mol weight: 124.14

## Efficacy
  Analgesic, Disinfectant

## Classification
  Therapeutic category of drugs in Japan > 2  Agents affecting individual organs > 27  Dental preparations > 273  Analgesics and sedatives > 2730  Analgesics and sedatives
  Risk category of Japanese OTC drugs > Second-class OTC drugs > Inorganic and organic chemicals > Guaiacol

## Comment
  Same as: C01502
  Therapeutic category: 2730
  Product: D00117<JP>
  Product (mixture): D04846<JP> D04847<JP>

## Cross-references
  CAS: 90-05-1
  PubChem: 7847185
  PDB-CCD: JZ3[PDBj]
  LigandBox: D00117
  NIKKAJI: J3.217D
